hsa-miR-26a-2-3p
Organism: Homo sapiens
Identifier: MIMAT0004681

Regulation collected from pathway and interaction resources:
- EZH2 (Histone-lysine N-methyltransferase EZH2) represses transcription of hsa-miR-26a-2-3p [TransmiR; PMID 23538750, 26781064]
- MYC (Myc proto-oncogene protein) activates (majority of sources) or inhibits hsa-miR-26a-2-3p [TransmiR; PMID 23538750, 24140063]
- HIF1A (Hypoxia-inducible factor 1-alpha) induces transcription of hsa-miR-26a-2-3p [TransmiR; PMID 17194750]
- NFATC3 (Nuclear factor of activated T-cells, cytoplasmic 3) represses transcription of hsa-miR-26a-2-3p [TransmiR; PMID 23543060]